A KEGG ortholog group

Pathways
  beta-Lactam resistance (map01501)

Modules
  Carbapenem resistance (M00851)

Functional classification
  KEGG Orthology (KO) > Brite Hierarchies > Protein families: signaling and cellular processes > Antimicrobial resistance genes
  Enzymes > 3. Hydrolases > 3.5  Acting on carbon-nitrogen bonds, other than peptide bonds > 3.5.2  In cyclic amides > 3.5.2.6  beta-lactamase
  Antimicrobial resistance genes > Gene variants > beta-Lactamase genes > Class B [MT]
  Antimicrobial resistance: KEGG signatures [br01600.html] > Signature KOs for antimicrobial resistance

Name of this ortholog: metallo-beta-lactamase class B VIM
KEGG ortholog K18781
Symbol: blaVIM
EC: 3.5.2.6

Cross-references
  COG: COG0491
  GO: 0008800

References
  Lauretti L et al. Cloning and characterization of blaVIM, a new integron-borne metallo-beta-lactamase gene from a Pseudomonas aeruginosa clinical isolate. Antimicrob Agents Chemother 43:1584-90 (1999) doi:10.1128/AAC.43.7.1584
